# Antineoplastics - alkylating agents
KEGG reference pathway map07040
Class: Pathway map

Compounds
  Triethylenemelamine (C07642)
  Methylnitrosourea (C14595)
  MTIC (C16250)

References
  Skeel RT (ed). [Handbook of Cancer Chemotherapy (6th ed)] (In Japanese) Medical science international (2005)
  Fukai S. [New Drugs Today (6th ed)] (In Japanese) Jiho (1995)
  Japan Pharmaceutical Association (ed). [Face of Medecine: Structure Activity Relationship] (In Japanese) Yakuji Nippo (1999)
  Tanaka C and Kato R (eds). [New Pharmacology (4th ed)] (In Japanese) Nankodo (2002)
  Walter S. Drug Discovery: A History Wiley (2005)
  David AW et al. Foye's Principles of Medicinal Chemistry (5th ed) Lippincott Williams & Wilkins (2002)
  Bertram GK (ed). Basic & Clinical Pharmacology (9th ed) Lange (2004)
